Organism: Homo sapiens
Source: UniProt tissue, tissue

Members (6):
1. BCAN, COL4A4, RDH13, RS1, SLCO1A2, SLCO2B1

Category: Inner plexiform layer